A biochemical reaction

## Equation
Chenodeoxycholate + CoA <=> Chenodeoxycholoyl-CoA + H2O

## Compounds
H2O (C00001, H2O)
CoA (C00010, C21H36N7O16P3S)
Chenodeoxycholate (C02528, C24H40O4)
Chenodeoxycholoyl-CoA (C05337, C45H74N7O19P3S)

## Substrate-product pairs
CoA / Chenodeoxycholoyl-CoA (RC00004)
Chenodeoxycholate / Chenodeoxycholoyl-CoA (RC00014)

## Pathways
Primary bile acid biosynthesis (map00120)
Metabolic pathways (map01100)

## Modules
Bile acid biosynthesis, cholesterol => cholate/chenodeoxycholate (M00104)

This reaction is chenodeoxycholoyl-CoA hydrolase.
KEGG reaction R03974

## Enzymes
choloyl-CoA hydrolase (EC 3.1.2.27)

## Orthologs
bile acid-CoA:amino acid N-acyltransferase (BAAT, K00659): human BAAT
acyl-CoA thioesterase 8 (ACOT8, PTE, K11992): human ACOT8

## Cross-references
RHEA: 31514
